Ligand: Spx
Organism: Mus musculus
Protein name: Spexin

Receptors in cell-cell communication lists:
Galr2 (Galanin receptor type 2): listed by ConnectomeDB2025; PMID 24517231, 30305242
Galr3 (Galanin receptor type 3): listed by ConnectomeDB2025; PMID 24517231, 30305242